MNXR134867: 8-methyl-trans-dec-2-enoyl-ACP:NADP+ oxidoreductase (A-specific)

Reaction: NADP(+) (MNXM5) + 8-methyl-decanoyl-ACP (MNXM8218) = NADPH (MNXM738702) + 8-methyl-trans-dec-2-enoyl-ACP (MNXM8220)
Not balanced or not checked.
Compounds:
- NADP(+) (MNXM5; chebi:58349), C21H25N7O17P3, charge -3, SMILES NC(=O)C1=CC=C[N+]([C@@H]2O[C@H](COP(=O)([O-])OP(=O)([O-])OC[C@H]3O[C@@H](N4C=NC5=C4N=CN=C5N)[C@H](OP(=O)([O-])[O-])[C@@H]3O)[C@@H](O)[C@H]2O)=C1
- 8-methyl-decanoyl-ACP (MNXM8218; seedM:cpd11507)
- NADPH (MNXM738702; chebi:57783), C21H26N7O17P3, charge -4, SMILES NC(=O)C1=CN([C@@H]2O[C@H](COP(=O)([O-])OP(=O)([O-])OC[C@H]3O[C@@H](N4C=NC5=C4N=CN=C5N)[C@H](OP(=O)([O-])[O-])[C@@H]3O)[C@@H](O)[C@H]2O)C=CC1
- 8-methyl-trans-dec-2-enoyl-ACP (MNXM8220; seedM:cpd11506)
EC numbers: 1.3.1.0

The same reaction in each source database:
- ModelSEED rxn05370 (8-methyl-trans-dec-2-enoyl-ACP:NADP+ oxidoreductase (A-specific)): NADPH + H+ + 8-methyl-trans-dec-2-enoyl-ACP = NADP + 8-methyl-decanoyl-ACP
